# Heterotrimeric G protein complex (GNAI1, GNB4, GNG5)

Organism: Homo sapiens
Source: CORUM
Cell line: Sf9 cells
Purification: coimmunoprecipitation
Reference: PMID 25733868

Subunits (3):
- GNAI1 (G protein subunit alpha i1): Guanine nucleotide-binding protein G(i) subunit alpha-1
- GNB4 (G protein subunit beta 4): Guanine nucleotide-binding protein subunit beta-4
- GNG5 (G protein subunit gamma 5): Guanine nucleotide-binding protein G(I)/G(S)/G(O) subunit gamma-5

Synonyms: GNAI1-GNB4-GNG5 complex; G protein alpha-beta-gamma trimer; G-protein alphai1-beta4-gamma5 complex
Functions: heterotrimeric G-protein complex; signal transduction; regulation of G protein-coupled receptor signaling pathway
